geraniol
Ovis aries, Comparative Toxicogenomics Database, MeSH C007836

Geraniol affects the activity of protein:
- LDLR (PMID 15663186)
